# Tcf7 (transcription factor 7, T cell specific)

Organism: Mus musculus
Source: TRRUST v2
Content: regulatory links found by sentence-based text mining and checked by hand

Activated targets (2):
- Bcl2l1 (BCL2-like 1): PMID 16339534
- Runx2 (runt related transcription factor 2): PMID 16043491

Targets reported both ways (1):
- Cd4 (CD4 antigen): PMID 16585583, 24836425
